EC 1.1.1.62: 17beta-estradiol 17-dehydrogenase (BRENDA) (part 7 of 9)
Reaction: 17beta-estradiol + NAD(P)+ = estrone + NAD(P)H + H+

Maltais, R.; Trottier, A.; Delhomme, A.; Barbeau, X.; Laguee, P.; Poirier, D. Identification of fused 16beta,17beta-oxazinone-estradiol derivatives as a new family of non-estrogenic 17beta-hydroxysteroid dehydrogenase type 1 inhibitors (2015), Eur. J. Med. Chem., 93, 470-480.
Organisms: Homo sapiens
Protein: HSD17B1 (P14061)
Natural substrates and products: 17beta-estradiol + NAD(P)+ <=> estrone + NAD(P)H + H+
Cofactors: NAD+; NADH; NADP+; NADPH
Inhibitors (-): 3-[(4bS,6aS,6bR,10S,10aS,11aS,11bR)-9-hexyl-2,10a-dihydroxy-6a-methyl-8-oxo-4b,5,6,6a,6b,8,9,10,10a,11,11a,11b,12,13-tetradecahydronaphtho[20,10:4,5]indeno[2,1-][1,3]oxazin-10-yl]benzamide; 3-[(4bS,6aS,6bR,10S,10aS,11aS,11bR)-9-octyl-2,10a-dihydroxy-6a-methyl-8-oxo-4b,5,6,6a,6b,8,9,10,10a,11,11a,11b,12,13-tetradecahydronaphtho[20,10:4,5]indeno[2,1-][1,3]oxazin-10-yl]benzamide; 3-[(4bS,6aS,6bR,10S,11aR,11bR)-9-butyl-2-hydroxy-6a-methyl-8-oxo-4b,5,6,6a,6b,8,9,10,11a,11b,12,13-dodecahydronaphtho[20,10:4,5]indeno[2,1-e][1,3]oxazin-10-l]benzamide; 3-[(4bS,6aS,6bR,10S,11aR,11bR)-9-ethyl-2-hydroxy-6a-methyl-8-oxo-4b,5,6,6a,6b,8,9,10,11a,11b,12,13-dodecahydronaphtho[20,10:4,5]indeno[2,1-e][1,3]oxazin-10-l]benzamide; 3-[(4bS,6aS,6bR,10S,11aR,11bR)-9-hexyl-2-hydroxy-6a-methyl-8-oxo-4b,5,6,6a,6b,8,9,10,11a,11b,12,13-dodecahydronaphtho[20,10:4,5]indeno[2,1-e][1,3]oxazin-10-l]benzamide; 3-[(4bS,6aS,6bR,10S,11aR,11bR)-9-octyl-2-hydroxy-6a-methyl-8-oxo-4b,5,6,6a,6b,8,9,10,11a,11b,12,13-dodecahydronaphtho[20,10:4,5]indeno[2,1-e][1,3]oxazin-10-l]benzamide; 3-[(6aS,6bR,10S,10aS)-9-butyl-2,10a-dihydroxy-6a-methyl-8-oxo-4b,5,6,6a,6b,8,9,10,10a,11,11a,11b,12,13-tetradecahydronaphtho[2',1':4,5]indeno[2,1-e][1,3]oxazin-10-yl]benzamide; 3-[(6aS,6bR,10S,10aS)-9-ethyl-2,10a-dihydroxy-6a-methyl-8-oxo-4b,5,6,6a,6b,8,9,10,10a,11,11a,11b,12,13-tetradecahydronaphtho[2',1':4,5]indeno[2,1-e][1,3]oxazin-10-yl]benzamide; CC-156 (potent inhibitor); fused 16beta,17beta-oxazinone-estradiol derivatives act as a family of non-estrogenic 17beta-hydroxysteroid dehydrogenase type 1 inhibitors, activities in T-47D breast cancer cells, molecular docking, structure-activity relationships, overview
Source tissue: T-47D cell

Shikina, S.; Chung, Y.J.; Chiu, Y.L.; Huang, Y.J.; Lee, Y.H.; Chang, C.F. Molecular cloning and characterization of a steroidogenic enzyme, 17beta-hydroxysteroid dehydrogenase type 14, from the stony coral Euphyllia ancora (Cnidaria, Anthozoa) (2016), Gen. Comp. Endocrinol., 228, 95-104.
Organisms: Fimbriaphyllia ancora
Protein: A0A0G2SJM3
Natural substrates and products: 17beta-estradiol + NAD+ <=> estrone + NADH + H+
Cofactors: NAD+; NADH
Function: evolution (17beta-Hsd 14 from Euphyllia ancora clusters with other animal 17beta-HSD 14s but not with other members of the 17beta-HSD family)
Source tissue: endoderm; gonad; mesenterial filament; enzyme identified from transcriptomic analysis. Lack of correlation of Ea17beta-hsd 14 transcript levels with the coral's reproductive cycle. Ea17beta-hsd 14 transcript and protein are detected in all tissues examined, such as the tentacles, mesenterial filaments, and gonads, at similar levels in both sexes, as determined by quantitative RT-PCR analysis and Western blotting with an anti-Ea17beta-Hsd 14 antibody. Immunohistochemical analysis reveals that Ea17beta-Hsd 14 is mainly distributed in the endodermal regions of the polyps, but the protein is also observed in all tissues examined. Seasonal variation in the levels of Ea17beta-hsd 14 transcripts, overview; tentacle
Cloning: gene 17beta-Hsd 14, DNA and amino acid sequence determinnation and analysis, sequence comparisns and phylogenetic analysis and tree, quantitative RT-PCR expression analysis
Names used: 17beta-hsd 14; 17beta-hydroxysteroid dehydrogenase type 14

Nashev, L.; Atanasov, A.; Baker, M.; Odermatt, A. Cysteine-10 on 17beta-hydroxysteroid dehydrogenase 1 has stabilizing interactions in the cofactor binding region and renders sensitivity to sulfhydryl modifying chemicals (2013), Int. J. Cell Biol., 2013, 769536.
Organisms: Homo sapiens
Protein: HSD17B1 (P14061)
Natural substrates and products: 17beta-estradiol + NAD(P)+ <=> estrone + NAD(P)H + H+; estrone + NADPH + H+ -> 17beta-estradiol + NADP+
Cofactors: NAD+; NADH; NADP+; NADPH
Inhibitors (-): Disulfiram (irreversible inhibition); Dithiocarbamate (irreversible inhibition of 17beta-HSD1, preincubation with NADPH protects from inhibition); maneb (irreversible inhibition); the enzyme shows sensitivity towards sulfhydryl modifying chemicals. 17beta-HSD1 is irreversibly inhibited by the sulfhydrylmodifying agents N-ethylmaleimide and dithiocarbamates. Preincubation with increasing concentrations of NADPH protects 17beta-HSD1 from inhibition by these chemicals; N-ethylmaleimide (irreversible inhibition; irreversible inhibition of 17beta-HSD1, preincubation with NADPH protects from inhibition); thiram (irreversible inhibition); zineb (irreversible inhibition)
KM: kinetics of wild-type and mutant enzymes, overview; 0.000043 mM for estrone (pH 7.4, 37°C, recombinant wild-type enzyme); 0.000065 mM for estrone (pH 7.4, 37°C, recombinant mutant C10S)
Function: evolution (17beta-HSD1 belongs to the short-chain dehydrogenase/reductase (SDR) family and contains the conserved Rossmann-fold for nucleotide binding, the catalytic triad with residues Ser142, Tyr155, and Lys159 and a dimerization region. Residue Cys10 is highly conserved among species, including rodents and zebrafish, suggesting a role for this residue in the stability and/or function of the protein. The cysteine residue at this position is conserved in all members of the SDR9C family, except for 17beta-HSD2, which has a cysteine residue downstream by two positions); malfunction (substitution of Cys10 with Ser in the enzyme results in a decreased protein half-life, without significantly altering kinetic properties); Lys149 is a critical residue for the discrimination between C-18 and C-19 steroid substrate. Analysis of the role of Cys10 for 17beta-HSD1 function, overview; role of a cysteine residue, Cys10 in the Rossmann-fold NADPH binding region, for 17beta-HSD1 function, important interactions of Cys10 with residues involved in the stabilization of amino acids of the NADPH binding pocket, three-dimensional enzyme structure modeling, overview
Source tissue: breast; breast cancer cell; 17beta-HSD1 is highly expressed in breast and ovary tissues and represents a prognostic marker for the tumor progression and survival of patients with breast cancer and other estrogen-dependent tumors; ovary; ovary cancer cell
Variants: C10S (site-directed mutagenesis, substitution of Cys10 with Ser results in a decreased protein half-life, without significantly altering kinetic properties. Mutant Cys10Ser shows approximately 50% lower activity compared to the wild-type. Mutating Cys10 to Ser does not lead to significant changes in contacts between Ser10 and Ile7, Gly9 and Ala34. But all three contacts between Ser10 and Gly15 are shorter than between Cys10 and Gly15, and Gly15 is more distant from a phosphate oxygen on NADP+); C10S (site-directed mutagenesis, the Cys10Ser mutant 17beta-HSD1 is partially protected from inhibition by NEM and dithiocarbamates. Mutating Cys10 to Ser does not lead to significant changes in contacts between Ser10 and Ile7, Gly9 and Ala34, but all three contacts between Ser10 and Gly15 are shorter than between Cys10 and Gly15, and Gly15 is more distant from a phosphate oxygen on NADP+)
Subunits: enzyme three-dimensional structural modeling, overview
pH optimum: 7.4 (assay at); 7.5 (assay at)
Temperature optimum: 37 °C (assay at)
Cloning: gene HSD17B1, sequence comparisons, recombinant expression in HEK-293 cells; HSD17B1, recombinant expression in HEK-293 cells
Application: diagnostics (17beta-HSD1 is highly expressed in breast and ovary tissues and represents a prognostic marker for the tumor progression and survival of patients with breast cancer and other estrogen-dependent tumors); drug development (the enzyme is considered a promising drug target against estrogen-dependent cancers)
Names used: 17beta-HSD1; 17beta-hydroxysteroid dehydrogenase 1; HSD17B1

Weber, S.; Salabei, J.K.; Moeller, G.; Kremmer, E.; Bhatnagar, A.; Adamski, J.; Barski, O.A. Aldo-keto Reductase 1B15 (AKR1B15): a mitochondrial human aldo-keto reductase with activity toward steroids and 3-keto-acyl-CoA conjugates (2015), J. Biol. Chem., 290, 6531-6545.
Organisms: Homo sapiens
Protein: AKR1B15 (C9JRZ8)
Natural substrates and products: 17beta-estradiol + NADP+ -> estrone + NADPH + H+; 5alpha-androstane-3alpha,17beta-diol + NAD+ -> androsterone + NADH + H+; testosterone + NAD+ -> DELTA4-3,17-androstendione + NADH + H+
Substrates and products: androst-4-ene-3,17-dione + NADH + H+ -> testosterone + NAD+; androsterone + NADH + H+ -> 5alpha-androstane-3alpha,17beta-diol + NAD+; estrone + NADPH + H+ -> 17beta-estradiol + NADP+; testosterone + NAD+ -> androst-4-ene-3,17-dione + NADH + H+
Cofactors: NADP+; NADPH
KM: Michaelis-Menten kinetics, binding of dinucleotide cofactors to AKR1B15.1, overview; 0.0019 mM for DELTA4-3,17-androstendione (pH 7.4, 37°C recombinant His-tagged enzyme); 0.0025 mM for estrone (pH 7.4, 37°C recombinant His-tagged enzyme); 0.0028 mM for androsterone (pH 7.4, 37°C recombinant His-tagged enzyme); 0.0071 mM for testosterone (pH 7.4, 37°C recombinant His-tagged enzyme); 0.0091 mM for 17beta-estradiol (pH 7.4, 37°C recombinant His-tagged enzyme); 0.0192 mM for 5alpha-androstane 3alpha,17beta-diol (pH 7.4, 37°C recombinant His-tagged enzyme)
kcat: 0.5 s-1 for 17beta-estradiol (pH 7.4, 37°C recombinant His-tagged enzyme); 0.6 s-1 for testosterone (pH 7.4, 37°C recombinant His-tagged enzyme); 1 s-1 for estrone (pH 7.4, 37°C recombinant His-tagged enzyme); 1.1 s-1 for DELTA4-3,17-androstendione (pH 7.4, 37°C recombinant His-tagged enzyme); 1.7 s-1 for androsterone (pH 7.4, 37°C recombinant His-tagged enzyme); 3 s-1 for 5alpha-androstane 3alpha,17beta-diol (pH 7.4, 37°C recombinant His-tagged enzyme)
kcat/KM: 1 mM-1 s-1 for 17beta-estradiol (pH 7.4, 37°C recombinant His-tagged enzyme); 1.5 mM-1 s-1 for testosterone (pH 7.4, 37°C recombinant His-tagged enzyme); 2.67 mM-1 s-1 for 5alpha-androstane 3alpha,17beta-diol (pH 7.4, 37°C recombinant His-tagged enzyme); 6.33 mM-1 s-1 for estrone (pH 7.4, 37°C recombinant His-tagged enzyme); 10 mM-1 s-1 for DELTA4-3,17-androstendione (pH 7.4, 37°C recombinant His-tagged enzyme); 11 mM-1 s-1 for androsterone (pH 7.4, 37°C recombinant His-tagged enzyme)
Function: metabolism (AKR1B15.1 is a mitochondrial carbonyl reductase. Two alternatively spliced protein isoforms encoded by the human AKRgene AKR1B15 exist, the AKR1B15.1 isoform catalyzes reduction of steroids and 3-keto-acyl-CoA conjugates)
Localisation: cytosol (isozyme AKR1B15.2); mitochondrion (isozyme AKR1B15.1)
Source tissue: adipose tissue (isozymes AKR1B15.1 and AKR1B15.2); brain (fetal, very low expression of isozyme AKR1B15.2); heart (very low expression of isozymes AKR1B15.1 and AKR1B15.2); HEK-293 cell (isozymes AKR1B15.1 and AKR1B15.2); isozyme tissue-specific expression analysis, overview; ovary (low expression of isozymes AKR1B15.1 and AKR1B15.2); placenta (isozymes AKR1B15.1 and AKR1B15.2); prostate (isozyme AKR1B15.1); skeletal muscle (isozymes AKR1B15.1 and AKR1B15.2); testis (isozyme AKR1B15.1, very low expression of isozyme AKR1B15.2); thymus (isozymes AKR1B15.1 and AKR1B15.2); thyroid gland (isozyme AKR1B15.2); uterus (very low expression of isozymes AKR1B15.1 and AKR1B15.2)
pH optimum: 7.4 (assay at)
Temperature optimum: 37 °C (assay at)
Cloning: gene AKR1B15 located on chromosome 7, cloning of two isoforms: AKR1B15.1 and AKR1B15.2, DNA and amino acid sequence determination and analysis, recombinant expression of N-terminally His-tagged isozymes in Escherichia coli strain BL21(DE3), recombinant expression of C- or N-terminally c-Myc-tagged isozymes in HEK-293 cells
Purification: recombinant His-tagged isozymes AKR1B15.1 and AKR1B15.2 isozymes from Escherichia coli strain BL21(DE3) by nickel affinity chromatography
Names used: AKR1B15; aldo-keto reductase 1B15

Herman, B.E.; Szabo, J.; Bacsa, I.; Woelfling, J.; Schneider, G.; Balint, M.; Hetenyi, C.; Mernyak, E.; Szecsi, M. Comparative investigation of the in vitro inhibitory potencies of 13-epimeric estrones and D-secoestrones towards 17beta-hydroxysteroid dehydrogenase type 1 (2016), J. Enzyme Inhib. Med. Chem., 36 (Suppl.3), 61-69.
Organisms: Homo sapiens
Protein: HSD17B1 (P14061)
Inhibitors (-): (13alpha)-3-hydroxyestra-1(10),2,4-trien-17-one (inhibits the enzyme activity effectively, enzyme affinity is similar to that of the natural estrone substrate); 3-hydroxy-13alpha-D-secooxime (displays an outstanding cofactor dependence, i.e. more efficient inhibition in the presence of NADH than NADPH); 3-hydroxy-13beta-D-secoalcohol (displays an outstanding cofactor dependence, i.e. more efficient inhibition in the presence of NADH than NADPH); D-secoalcohol estrone; D-secooxime; inhibitory effects of 13-epimeric estrones, D-secooxime and D-secoalcohol estrone compounds on placental enzyme 17beta-HSD1
IC50: 0.00007 mM for 3-hydroxy-13alpha-D-secooxime (pH and temperature not specified in the publication); 0.0012 mM for (13alpha)-3-hydroxyestra-1(10),2,4-trien-17-one (pH and temperature not specified in the publication)
Names used: 17beta-HSD1; 17beta-hydroxysteroid dehydrogenase type 1

Maltais, R.; Ayan, D.; Trottier, A.; Barbeau, X.; Laguee, P.; Bouchard, J.E.; Poirier, D. Discovery of a non-estrogenic irreversible inhibitor of 17beta-hydroxysteroid dehydrogenase type 1 from 3-substituted-16beta-(m-carbamoylbenzyl)-estradiol derivatives (2014), J. Med. Chem., 57, 204-222.
Organisms: Homo sapiens
Natural substrates and products: 17beta-estradiol + NAD(P)+ <=> estrone + NAD(P)H + H+
Cofactors: NAD+; NADH; NADP+; NADPH
Inhibitors (-): 3-([(16beta,17beta)-3-(2-bromoethyl)-17-hydroxyestra-1(10),2,4-trien-16-yl]methyl)benzamide (a potent and steroidal nonestrogenic inhibitor of 17beta-HSD1, inhibits the transformation of estrone into estradiol by 17beta-HSD1 in T-47D cells. The comppound does not inhibit enzymes 17beta-HSD2, 17beta-HSD7, 17beta-HSD12, and CYP3A4, and does not stimulate the proliferation of estrogen-sensitive MCF-7 cells. Kinetic and molecular modeling (docking) experiments show that compound is a competitive and irreversible inhibitor of 17beta-HSD1); design of a series of estradiol-derivatives from potent inhibitor 16beta-(m-carbamoylbenzyl)-E2 to eliminate estrogenic activity, evaluation as 17beta-HSD1 inhibitors, and their proliferative (estrogenic) activity on estrogen-sensitive cells, structure-activity relationship study, overview
IC50: 0.000083 mM for 3-([(16beta,17beta)-3-(2-bromoethyl)-17-hydroxyestra-1(10),2,4-trien-16-yl]methyl)benzamide (pH and temperature not specified in the publication)
Function: physiological function (the enzyme is thought to play a pivotal role in the progression of estrogen-sensitive breast cancer by transforming estrone into estradiol)
Source tissue: breast cancer cell; T-47D cell
Names used: 17beta-HSD1; 17beta-hydroxysteroid dehydrogenase type 1

Vuorinen, A.; Engeli, R.; Meyer, A.; Bachmann, F.; Griesser, U.J.; Schuster, D.; Odermatt, A. Ligand-based pharmacophore modeling and virtual screening for the discovery of novel 17beta-hydroxysteroid dehydrogenase 2 inhibitors (2014), J. Med. Chem., 57, 5995-6007.
Organisms: Homo sapiens
Protein: HSD17B2 (P37059)
Natural substrates and products: 17beta-estradiol + NAD+ -> estrone + NADH + H+
Cofactors: NAD+
Inhibitors (-): (4R,5R)-4-(2-fluorophenyl)-5-[hydroxy(5-phenylthiophen-2-yl)methyl]-1-methylpyrrolidin-2-one; (4R,5R)-5-[hydroxy[5-(pyridin-3-yl)thiophen-2-yl]methyl]-1-methyl-4-phenylpyrrolidin-2-one; (8R,9S,13S,14S,17S)-3-hydroxy-13-methyl-4',5',6,7,8,9,11,12,13,14,15,16-dodecahydrospiro[cyclopenta[a]phenanthrene-17,2'-pyran]-6'(3'H)-one (85% inhibition at 0.001 mM); 1,2,3,4-tetrahydroquinolin-7-yl 4-(acetylamino)benzenesulfonate; 2-(2,6-dibromo-4-methylphenoxy)-N'-[(E)-(2,4-dihydroxy-6-methylphenyl)methylidene]acetohydrazide (64% inhibition at 0.02 mM); 2-(2,6-dibromo-4-methylphenoxy)-N'-[(E)-(2,4-dimethoxyphenyl)methylidene]acetohydrazide (38% inhibition at 0.02 mM); 2-(2-bromo-4,6-dimethylphenoxy)-N'-[(E)-(2,4-dihydroxyphenyl)methylidene]acetohydrazide (91% inhibition at 0.02 mM); 2-(2-bromo-4-methylphenoxy)-N'-[(1E)-1-(2,4-dihydroxyphenyl)ethylidene]acetohydrazide; 2-(acetylamino)phenyl 3,4-dimethylbenzenesulfonate; 2-methoxyphenyl 3-(acetylamino)benzenesulfonate; 2-methoxyphenyl benzenesulfonate (51% inhibition at 0.02 mM); 3'-hydroxy-N-(3-hydroxyphenyl)-N-methylbiphenyl-4-carboxamide; 3-bromo-N-(3-hydroxy-4-methylphenyl)benzenesulfonamide; 3-[2-(5-chlorothiophen-2-yl)pyridin-4-yl]phenol; 4-bromo-N-(3-fluorophenyl)benzenesulfonamide; 4-chloro-N-(3-hydroxy-4-methylphenyl)benzenesulfonamide (45% inhibition at 0.02 mM); 4-chloro-N-(3-hydroxyphenyl)-2,5-dimethylbenzenesulfonamide; 4-chloro-N-(4-hydroxyphenyl)benzenesulfonamide (55% inhibition at 0.02 mM); 4-chloro-N-(4-methoxyphenyl)benzenesulfonamide; 4-chloro-N-[2-(hydroxymethyl)phenyl]benzenesulfonamide; 4-fluoro-N-[2-(1-hydroxyethyl)phenyl]benzenesulfonamide; 4-propanoylphenyl 3-(acetylamino)benzenesulfonate (67% inhibition at 0.02 mM); 4-[[(4-methoxy-2,5-dimethylphenyl)sulfonyl]amino]benzoic acid; 6-(4-hydroxyphenyl)naphthalen-1-ol; ligand-based pharmacophore models for 17beta-HSD2 inhibitors are constructed and employed for virtual screening, structure-activity relationships, overview. No inhibition by 18, 25, 26, 27, 28, 33, 34, 36, 37, 38, 41, 42, 43, 44, 45, and 47; N-(2,1,3-benzothiadiazol-4-yl)-2-(pyrimidin-2-ylsulfanyl)acetamide; N-(2,1,3-benzothiadiazol-4-yl)-2-[(4-hydroxypyrimidin-2-yl)sulfanyl]acetamide (92% inhibition at 0.02 mM); N-(2,5-dimethoxyphenyl)-2,5-diethylbenzenesulfonamide; N-(2-hydroxyphenyl)-2-methyl-4-(trifluoromethyl)benzenesulfonamide (94% inhibition at 0.02 mM); N-(2-[[(2,3,5,6-tetramethylphenyl)sulfonyl]amino]phenyl)acetamide; N-(3-chloro-4-fluorophenyl)-4-fluorobenzenesulfonamide (45% inhibition at 0.02 mM); N-(3-chloro-4-hydroxyphenyl)-4-fluorobenzenesulfonamide (91% inhibition at 0.02 mM); N-(3-chlorophenyl)-4-fluorobenzenesulfonamide; N-(3-hydroxy-4-methylphenyl)-3-(trifluoromethyl)benzenesulfonamide (75% inhibition at 0.02 mM); N-(3-hydroxy-4-methylphenyl)-4-methoxybenzenesulfonamide (47% inhibition at 0.02 mM); N-(3-hydroxybenzyl)-5-(4-methoxyphenyl)-N-methylthiophene-2-carboxamide; N-(3-hydroxybenzyl)-N-methyl-5-(3-methylphenyl)thiophene-2-carboxamide; N-(3-hydroxyphenyl)-2,4,5-trimethylbenzenesulfonamide (47% inhibition at 0.02 mM); N-(3-hydroxyphenyl)-4-methoxy-2,5-dimethylbenzenesulfonamide (85% inhibition at 0.02 mM); N-(3-hydroxyphenyl)-4-methoxy-2-methyl-5,6,7,8-tetrahydronaphthalene-1-sulfonamide; N-(3-hydroxyphenyl)benzenesulfonamide; N-(4-chlorophenyl)-4-methoxy-2,5-dimethylbenzenesulfonamide; N-(4-hydroxy-5,6,7,8-tetrahydronaphthalen-1-yl)-4-methoxybenzenesulfonamide; N-(4-hydroxyphenyl)-2,4,6-trimethylbenzenesulfonamide (33% inhibition at 0.02 mM); N-(4-hydroxyphenyl)-2,5-dimethylbenzenesulfonamide (39% inhibition at 0.02 mM); N-(4-methoxyphenyl)-2,5-dimethylbenzenesulfonamide; N-(5-chloro-2-hydroxyphenyl)-4-fluoro-3-methylbenzenesulfonamide (44% inhibition at 0.02 mM); N-(5-chloro-2-methylphenyl)-4-fluorobenzenesulfonamide; N-[[5-(2,5-dichlorophenyl)furan-2-yl]methyl]-2H-tetrazol-5-amine (71% inhibition at 0.02 mM)
IC50: 0.00001 mM for (4R,5R)-4-(2-fluorophenyl)-5-[hydroxy(5-phenylthiophen-2-yl)methyl]-1-methylpyrrolidin-2-one (pH 7.4, 37°C); 0.00005 mM for (4R,5R)-5-[hydroxy[5-(pyridin-3-yl)thiophen-2-yl]methyl]-1-methyl-4-phenylpyrrolidin-2-one (pH 7.4, 37°C); 0.000061 mM for 3'-hydroxy-N-(3-hydroxyphenyl)-N-methylbiphenyl-4-carboxamide (pH 7.4, 37°C); 0.000161 mM for N-(3-hydroxybenzyl)-5-(4-methoxyphenyl)-N-methylthiophene-2-carboxamide (pH 7.4, 37°C); 0.000164 mM for N-(3-hydroxybenzyl)-N-methyl-5-(3-methylphenyl)thiophene-2-carboxamide (pH 7.4, 37°C); 0.000302 mM for 6-(4-hydroxyphenyl)naphthalen-1-ol (pH 7.4, 37°C); 0.00047 mM for 3-[2-(5-chlorothiophen-2-yl)pyridin-4-yl]phenol (pH 7.4, 37°C); 0.001 mM for 4-chloro-N-(3-hydroxyphenyl)-2,5-dimethylbenzenesulfonamide (pH 7.4, 37°C); 0.0011 mM for N-(2,1,3-benzothiadiazol-4-yl)-2-[(4-hydroxypyrimidin-2-yl)sulfanyl]acetamide (pH 7.4, 37°C); 0.003-0.01 mM for N-(3-chloro-4-hydroxyphenyl)-4-fluorobenzenesulfonamide (pH 7.4, 37°C); 0.0033 mM for N-(3-hydroxyphenyl)-2,4,5-trimethylbenzenesulfonamide (pH 7.4, 37°C); 0.0049 mM for N-(3-hydroxyphenyl)benzenesulfonamide (pH 7.4, 37°C); 0.0063 mM for 3-bromo-N-(3-hydroxy-4-methylphenyl)benzenesulfonamide (pH 7.4, 37°C); 0.0069 mM for N-(3-hydroxyphenyl)-4-methoxy-2,5-dimethylbenzenesulfonamide (pH 7.4, 37°C); 0.0071 mM for N-(3-hydroxy-4-methylphenyl)-3-(trifluoromethyl)benzenesulfonamide (pH 7.4, 37°C); 0.0096 mM for N-(4-hydroxy-5,6,7,8-tetrahydronaphthalen-1-yl)-4-methoxybenzenesulfonamide (pH 7.4, 37°C); 0.015 mM for N-(3-hydroxyphenyl)-4-methoxy-2-methyl-5,6,7,8-tetrahydronaphthalene-1-sulfonamide (pH 7.4, 37°C); 0.023 mM for 2-(2-bromo-4,6-dimethylphenoxy)-N'-[(E)-(2,4-dihydroxyphenyl)methylidene]acetohydrazide (pH 7.4, 37°C); 0.24-0.52 mM for N-(2-hydroxyphenyl)-2-methyl-4-(trifluoromethyl)benzenesulfonamide (pH 7.4, 37°C)
Function: physiological function (17beta-hydroxysteroid dehydrogenase 2 catalyzes the inactivation of estradiol into estrone)
pH optimum: 7.4 (phosphate buffer, assay at)
Temperature optimum: 37 °C (assay at)
Application: medicine (enzyme inhibition is considered as a treatment option for osteoporosis to ameliorate estrogen deficiency)
Names used: 17beta-HSD2; 17beta-hydroxysteroid dehydrogenase 2

Bertoletti, N.; Braun, F.; Lepage, M.; Moeller, G.; Adamski, J.; Heine, A.; Klebe, G.; Marchais-Oberwinkler, S. New insights into human 17beta-hydroxysteroid dehydrogenase type 14: first crystal structures in complex with a steroidal ligand and with a potent nonsteroidal inhibitor (2016), J. Med. Chem., 59, 6961-6967.
Organisms: Homo sapiens
Protein: HSD17B14 (Q9BPX1)
Natural substrates and products: 17beta-estradiol + NAD+ <=> estrone + NADH + H+
Substrates and products: 5-androstene-3beta,17beta-diol + NAD+ -> ? + NADH + H+; testosterone + NAD+ -> androst-4-ene-3,17-dione + NADH + H+
Cofactors: NAD+; NADH
Inhibitors (-): [6-(3,4-dihydroxyphenyl)pyridin-2-yl]-(4-fluoro-3-hydroxyphenyl)methanone (a potent nonsteroidal inhibitor, binding structure, overview)
Ki: 0.000007 mM for [6-(3,4-dihydroxyphenyl)pyridin-2-yl]-(4-fluoro-3-hydroxyphenyl)methanone (pH and temperature not specified in the publication)
KM: Michaelis-Menten kinetics; 0.00062 mM for 17beta-estradiol (17beta-HSD14 variant S205, pH and temperature not specified in the publication); 0.00079 mM for 17beta-estradiol (17beta-HSD14 variant T205, pH and temperature not specified in the publication); 0.0066 mM for 5-androstene-3beta,17beta-diol (17beta-HSD14 variant S205, pH and temperature not specified in the publication); 0.0078 mM for 5-androstene-3beta,17beta-diol (17beta-HSD14 variant T205, pH and temperature not specified in the publication)
kcat: 0.00028 s-1 for 5-androstene-3beta,17beta-diol (17beta-HSD14 variant S205, pH and temperature not specified in the publication); 0.00032 s-1 for 5-androstene-3beta,17beta-diol (17beta-HSD14 variant T205, pH and temperature not specified in the publication); 0.0004 s-1 for 17beta-estradiol (17beta-HSD14 variant S205, pH and temperature not specified in the publication); 0.00055 s-1 for 17beta-estradiol (17beta-HSD14 variant T205, pH and temperature not specified in the publication)
Localisation: cytosol
Source tissue: adrenal gland; brain; breast cancer cell; esophagus; eye; heart; kidney; liver; placenta; rectum; salivary gland; skeletal muscle; testis
Variants: S205T (natural genetic polymorphism)
Crystal structure: the purified enzyme variants T205 and S205 in apoform, as holoenzyme, or in complex with estrone or inhibitor [6-(3,4-dihydroxyphenyl)pyridin-2-yl]-(4-fluoro-3-hydroxyphenyl)methanone, ternary complex enzyme-cofactor-inhibitor, X-ray diffraction structure determination and analysis at 1.52-2.02 A resolution
Cloning: recombinant expression of 17beta-HSD14 wild-type variants S205 and T205 in Escherichia coli strain BL21 pLysS
Names used: 17beta-HSD14; 17beta-hydroxysteroid dehydrogenase type 14

Verma, M.; Miki, Y.; Abe, K.; Suzuki, T.; Niikawa, H.; Suzuki, S.; Kondo, T.; Sasano, H. Intratumoral localization and activity of 17beta-hydroxysteroid dehydrogenase type 1 in non-small cell lung cancer: A potent prognostic factor (2013), J. Transl. Med., 11, 167-177.
Organisms: Homo sapiens
Protein: HSD17B1 (P14061)
Natural substrates and products: estrone + NADPH + H+ -> 17beta-estradiol + NADP+
Cofactors: NADPH
Function: malfunction (estrone treatment in 17betaHSD1 positive NSCLC cells, A-549 and LK-87, results in estradiol production and enhances cell proliferation, which is abrogated effectively by 17betaHSD1 siRNA knockdown); physiological function (estrone treatment in 17betaHSD1 positive NSCLC cells, A-549 and LK-87, results in estradiol production and enhances cell proliferation, which is abrogated effectively by 17betaHSD1 siRNA knockdown)
Expression: up-regulated (aromatase inhibitor treatment results in 17betaHSD1 upregulation in both A-549 and LK-87 cells)
Source tissue: A-549 cell; LK-87 cell; non-small cell lung carcinoma cell (NSCLC, immunihostichemic enzyme analysis: higher 17betaHSD1 immunoreactivity tends to be positively associated with aromatase and tumor stage. A higher 17betaHSD1 immunoreactivity is also significantly associated with lower intratumoral estrone concentration and a higher intratumoral estradiol/estrone concentration ratio. On the other hand a higher 17betaHSD2 immunoreactivity is significantly associated with higher intratumoral estrone concentration)
Variants: 72 h treatment with 17betaHSD1 siRNA 2 significantly reduces the endogenous 17betaHSD1 expression in both A-549 and LK-87 cells
Cloning: gene HSD18B1, quantitative RT-PCR expression analysis
Application: medicine (17betaHSD1 is an important prognostic factor in non-small cell lung carcinoma, NSCLC, patients and targeting 17betaHSD1 activity may further improve the clinical response in estrogen responsive NSCLC patients)
Names used: 17beta-hydroxysteroid dehydrogenase type 1; 17betaHSD1; HSD17B1

Gargano, E.M.; Allegretta, G.; Perspicace, E.; Carotti, A.; Van Koppen, C.; Frotscher, M.; Marchais-Oberwinkler, S.; Hartmann, R.W. 17beta-Hydroxysteroid dehydrogenase type 2 inhibition: discovery of selective and metabolically stable compounds inhibiting both the human enzyme and its murine ortholog (2015), PLoS ONE, 10, e0134754.
Organisms: Homo sapiens, Mus musculus
Protein: HSD17B2 (P37059) [Homo sapiens]; Hsd17b2 (P51658) [Mus musculus]
Natural substrates and products: 17beta-estradiol + NAD+ -> estrone + NADH + H+ [Homo sapiens, Mus musculus]; testosterone + NAD+ -> androstenedione + NADH + H+ [Homo sapiens, Mus musculus]
Cofactors: NAD+ [Homo sapiens, Mus musculus]
Inhibitors (-): 3'-hydroxy-N-(3-hydroxybenzyl)-N-methylbiphenyl-3-carboxamide [Homo sapiens]; 3'-hydroxy-N-(3-hydroxyphenyl)-N-methylbiphenyl-3-carboxamide (35% inhibition) [Homo sapiens]; 3'-methoxy-N-(3-methoxybenzyl)-N-methylbiphenyl-3-carboxamide (11% inhibition) [Homo sapiens]; 3'-methoxy-N-(3-methoxyphenyl)-N-methylbiphenyl-3-carboxamide [Homo sapiens]; 3'-methoxy-N-(3-methoxyphenyl)-N-methylbiphenyl-3-carboxamide (1 micromol, 25% inhibition) [Mus musculus]; 4'-hydroxy-N-(3-hydroxybenzyl)-N-methylbiphenyl-3-carboxamide [Homo sapiens]; 4'-methoxy-N-(3-methoxyphenyl)-N-methylbiphenyl-3-carboxamide [Homo sapiens]; 4'-methoxy-N-(3-methoxyphenyl)-N-methylbiphenyl-3-carboxamide (1 micromol, 11% inhibition) [Mus musculus]; 5-(2-fluoro-3-methoxyphenyl)-N-(3-hydroxybenzyl)-N-methylthiophene-2-carboxamide [Homo sapiens]; 5-(2-fluoro-3-methoxyphenyl)-N-(3-hydroxybenzyl)-N-methylthiophene-2-carboxamide (1 micromol, 65% inhibition) [Mus musculus]; 5-(2-fluoro-3-methoxyphenyl)-N-(3-methoxyphenyl)-N-methylthiophene-2-carboxamide [Homo sapiens]; 5-(2-fluoro-3-methoxyphenyl)-N-(3-methoxyphenyl)-N-methylthiophene-2-carboxamide (1 micromol, 26% inhibition) [Mus musculus]; 5-(2-fluoro-3-methoxyphenyl)-N-methyl-N-(3-methylphenyl)thiophene-2-carboxamide [Homo sapiens]; 5-(2-fluoro-3-methoxyphenyl)-N-methyl-N-(3-methylphenyl)thiophene-2-carboxamide (1 micromol, 45% inhibition) [Mus musculus]; 5-(2-hydroxyphenyl)-N-(3-hydroxyphenyl)-N-methylthiophene-2-carboxamide [Homo sapiens]; 5-(2-hydroxyphenyl)-N-(3-hydroxyphenyl)-N-methylthiophene-2-carboxamide (1 micromol, 18% inhibition) [Mus musculus]; 5-(2-methoxyphenyl)-N-(3-methoxyphenyl)-N-methylthiophene-2-carboxamide [Homo sapiens]; 5-(2-methoxyphenyl)-N-(3-methoxyphenyl)-N-methylthiophene-2-carboxamide (1 micromol, 19% inhibition) [Mus musculus]; 5-(3-fluorophenyl)-N-(3-hydroxybenzyl)-N-methylthiophene-2-carboxamide [Homo sapiens]; 5-(3-fluorophenyl)-N-(3-hydroxybenzyl)-N-methylthiophene-2-carboxamide (1 micromol, 37% inhibition) [Mus musculus]; 5-(3-fluorophenyl)-N-(3-methoxyphenyl)-N-methylthiophene-2-carboxamide [Homo sapiens]; 5-(3-fluorophenyl)-N-(3-methoxyphenyl)-N-methylthiophene-2-carboxamide (1 micromol, 40% inhibition) [Mus musculus]; 5-(4-cyanophenyl)-N-(3-hydroxybenzyl)-N-methylthiophene-2-carboxamide [Homo sapiens]; 5-(4-cyanophenyl)-N-(3-methoxyphenyl)-N-methylthiophene-2-carboxamide (48% inhibition) [Homo sapiens]; design of inhibitors displaying h17beta-HSD2 inhibitory activity and selectivity toward h17beta-HSD1. No inhibition by 5-(4-cyanophenyl)-N-(3-hydroxybenzyl)-N-methylthiophene-2-carboxamide [Homo sapiens]; design of inhibitors displaying h17beta-HSD2 inhibitory activity and selectivity toward h17beta-HSD1. No inhibition by N,5-bis(3-hydroxyphenyl)-N-methylthiophene-2-carboxamide, 5-(4-cyanophenyl)-N-(3-methoxyphenyl)-N-methylthiophene-2-carboxamide, 5-(4-cyanophenyl)-N-(3-methoxyphenyl)-N-methylthiophene-2-carboxamide, 5-(4-cyanophenyl)-N-(3-hydroxybenzyl)-N-methylthiophene-2-carboxamide, 3'-hydroxy-N-(3-hydroxyphenyl)-N-methylbiphenyl-3-carboxamide, and 3'-methoxy-N-(3-methoxybenzyl)-N-methylbiphenyl-3-carboxamide [Mus musculus]; N,4'-dimethyl-N-(3-methylphenyl)biphenyl-4-carboxamide [Homo sapiens]; N,4'-dimethyl-N-(3-methylphenyl)biphenyl-4-carboxamide (1 micromol, 50% inhibition) [Mus musculus]; N,5-bis(3-hydroxyphenyl)-N-methylthiophene-2-carboxamide (33% inhibition) [Homo sapiens]; N,5-bis(3-methoxyphenyl)-N-methylthiophene-2-carboxamide [Homo sapiens]; N,5-bis(3-methoxyphenyl)-N-methylthiophene-2-carboxamide (1 micromol, 29% inhibition) [Mus musculus]; N-(3-hydroxybenzyl)-5-(3-hydroxyphenyl)-N-methylthiophene-2-carboxamide [Homo sapiens]; N-(3-hydroxybenzyl)-5-(3-hydroxyphenyl)-N-methylthiophene-2-carboxamide (1 micromol, 26% inhibition) [Mus musculus]; N-(3-hydroxybenzyl)-5-(4-hydroxyphenyl)-N-methylthiophene-2-carboxamide [Homo sapiens]; N-(3-hydroxybenzyl)-5-(4-hydroxyphenyl)-N-methylthiophene-2-carboxamide (1 micromol, 35% inhibition) [Mus musculus]; N-(3-hydroxybenzyl)-N-methyl-5-(3-methylphenyl)thiophene-2-carboxamide [Homo sapiens]
Inhibitors (-): N-(3-hydroxybenzyl)-N-methyl-5-(3-methylphenyl)thiophene-2-carboxamide (1 micromol, 45% inhibition) [Mus musculus]; N-(3-methoxybenzyl)-5-(3-methoxyphenyl)-N-methylthiophene-2-carboxamide [Homo sapiens]; N-(3-methoxybenzyl)-5-(3-methoxyphenyl)-N-methylthiophene-2-carboxamide (1 micromol, 16% inhibition) [Mus musculus]; N-(3-methoxyphenyl)-N-methyl-5-(3-methylphenyl)thiophene-2-carboxamide [Homo sapiens]; N-(3-methoxyphenyl)-N-methyl-5-(3-methylphenyl)thiophene-2-carboxamide (1 micromol, 30% inhibition) [Mus musculus]; N-methyl-N,5-bis(3-methylphenyl)thiophene-2-carboxamide [Homo sapiens]; N-methyl-N,5-bis(3-methylphenyl)thiophene-2-carboxamide (1 micromol, 42% inhibition) [Mus musculus]
IC50: 0.000052 mM for N-methyl-N,5-bis(3-methylphenyl)thiophene-2-carboxamide (pH 7.4, 37°C) [Homo sapiens]; 0.000058 mM for N-(3-methoxyphenyl)-N-methyl-5-(3-methylphenyl)thiophene-2-carboxamide (pH 7.4, 37°C) [Homo sapiens]; 0.000061 mM for 5-(2-fluoro-3-methoxyphenyl)-N-(3-hydroxybenzyl)-N-methylthiophene-2-carboxamide (pH 7.4, 37°C) [Homo sapiens]; 0.000062 mM for 5-(2-fluoro-3-methoxyphenyl)-N-(3-methoxyphenyl)-N-methylthiophene-2-carboxamide (pH 7.4, 37°C) [Homo sapiens]; 0.000062 mM for 5-(2-fluoro-3-methoxyphenyl)-N-methyl-N-(3-methylphenyl)thiophene-2-carboxamide (pH 7.4, 37°C) [Homo sapiens]; 0.000068 mM for N,5-bis(3-methoxyphenyl)-N-methylthiophene-2-carboxamide (pH 7.4, 37°C) [Homo sapiens]; 0.00016 mM for N-(3-hydroxybenzyl)-N-methyl-5-(3-methylphenyl)thiophene-2-carboxamide (pH 7.4, 37°C) [Homo sapiens]; 0.00017 mM for 5-(3-fluorophenyl)-N-(3-methoxyphenyl)-N-methylthiophene-2-carboxamide (pH 7.4, 37°C) [Homo sapiens]; 0.00033 mM for 5-(3-fluorophenyl)-N-(3-hydroxybenzyl)-N-methylthiophene-2-carboxamide (pH 7.4, 37°C) [Homo sapiens]; 0.00033 mM for N-(3-hydroxybenzyl)-5-(4-hydroxyphenyl)-N-methylthiophene-2-carboxamide (pH 7.4, 37°C) [Homo sapiens]; 0.00037 mM for N-(3-methoxybenzyl)-5-(3-methoxyphenyl)-N-methylthiophene-2-carboxamide (pH 7.4, 37°C) [Homo sapiens]; 0.00039 mM for N-(3-hydroxybenzyl)-5-(3-hydroxyphenyl)-N-methylthiophene-2-carboxamide (pH 7.4, 37°C) [Homo sapiens]; 0.00041 mM for 5-(2-hydroxyphenyl)-N-(3-hydroxyphenyl)-N-methylthiophene-2-carboxamide (pH 7.4, 37°C) [Homo sapiens]; 0.00048 mM for 4'-hydroxy-N-(3-hydroxybenzyl)-N-methylbiphenyl-3-carboxamide (pH 7.4, 37°C) [Homo sapiens]; 0.00049 mM for 5-(2-methoxyphenyl)-N-(3-methoxyphenyl)-N-methylthiophene-2-carboxamide (pH 7.4, 37°C) [Homo sapiens]; 0.00051 mM for 5-(4-cyanophenyl)-N-(3-methoxyphenyl)-N-methylthiophene-2-carboxamide (pH 7.4, 37°C) [Homo sapiens]; 0.00052 mM for 3'-methoxy-N-(3-methoxyphenyl)-N-methylbiphenyl-3-carboxamide (pH 7.4, 37°C) [Homo sapiens]; 0.00064 mM for 3'-hydroxy-N-(3-hydroxybenzyl)-N-methylbiphenyl-3-carboxamide (pH 7.4, 37°C) [Homo sapiens]; 0.0011 mM for N,4'-dimethyl-N-(3-methylphenyl)biphenyl-4-carboxamide (pH 7.4, 37°C) [Homo sapiens]; 0.0012 mM for 4'-methoxy-N-(3-methoxyphenyl)-N-methylbiphenyl-3-carboxamide (pH 7.4, 37°C) [Homo sapiens]
Function: malfunction (enzyme inhibition can lead to desired increase of estradiol and testosterone levels in the bone tissue and may be used for the treatment of osteoporosis) [Homo sapiens, Mus musculus]; physiological function (the drop in 17beta-estradiol (E2) and testosterone levels, occurring with ageing, is the main factor driving the onset and progression of osteoporosis) [Homo sapiens, Mus musculus]
Source tissue: bone [Homo sapiens, Mus musculus]; osteoblast [Homo sapiens, Mus musculus]
pH optimum: 7.4 (assay at) [Homo sapiens, Mus musculus]
Temperature optimum: 37 °C (assay at) [Homo sapiens, Mus musculus]
Application: medicine (enzyme inhibition can lead to desired increase of estradiol and testosterone levels in the bone tissue and may be used for the treatment of osteoporosis) [Homo sapiens]
Names used: 17beta-HSD2 [Homo sapiens, Mus musculus]; 17beta-hydroxysteroid dehydrogenase type 2 [Homo sapiens, Mus musculus]